Organism: Xanthomonas oryzae pv. oryzae (strain KACC10331 / KXO85)

Member: 7-cyano-7-deazaguanine synthase, gene queC (XOO1679), UniProt Q5H288, EC 6.3.4.20
  7-carboxy-7-carbaguanine + NH4(+) + 2 ATP => 7-cyano-7-carbaguanine + 2 AMP + 2 diphosphate + 2 H(+) [RHEA:27982]
  7-carboxy-7-carbaguanine + ATP + H(+) => 7-carboxyadenylyl-7-carbaguanine + diphosphate [RHEA:85175]
  7-carboxyadenylyl-7-carbaguanine + NH4(+) => 7-amido-7-carbaguanine + AMP + 2 H(+) [RHEA:85179]
  7-amido-7-carbaguanine + ATP => 7-iminomethyladenylyl-7-carbaguanine + diphosphate [RHEA:85183]
  7-iminomethyladenylyl-7-carbaguanine => 7-cyano-7-carbaguanine + AMP + H(+) [RHEA:85187]
  Cofactors: Zn(2+)
  Evidence for the pathway: by sequence model

Pathway: 7-cyano-7-deazaguanine biosynthesis (purine metabolism) in Xanthomonas oryzae pv. oryzae (strain KACC10331 / KXO85).
